Compound: (5S)-6-Hydroxy-5-isopropenyl-2-methylhexanoate
KEGG compound C11420

## Properties
  Formula: C10H18O3
  Exact mass: 186.1256
  Mol weight: 186.25

## Reactions
  (3S,6S)-6-Isopropenyl-3-methyl-2-oxo-oxepanone + H2O <=> (5S)-6-Hydroxy-5-isopropenyl-2-methylhexanoate (R06393, EC 3.1.1.83)

## Pathways
  Limonene and pinene degradation (map00903)

## Cross-references
  PubChem: 13594
  ChEBI: 242
  J-GLOBAL: J2.774.368D
